MNXR157458: Folate Transport by Oat1

Reaction: 2-oxoglutarate [side 1] + Na(+) [side 2] + folate [side 2] = 2-oxoglutarate [side 2] + Na(+) [side 1] + folate [side 1]
Mass and charge balanced. Transport between compartments.

The same reaction in each source database:
- BiGG FOLOAT1tc (Folate Transport by Oat1): Sodium [cytosol] + 2-Oxoglutarate [extracellular] + Folate [cytosol] = 2-Oxoglutarate [cytosol] + Sodium [extracellular] + Folate [extracellular]
- VMH FOLOAT1tc: 2-Oxoglutarate [cytosol] + Sodium [extracellular] + Folate [extracellular] => Sodium [cytosol] + 2-Oxoglutarate [extracellular] + Folate [cytosol]
